D-cycloserine inhibition of pyridoxal 5'-phosphate (MetaCyc pathway; reactions matched in BKMS-react)

- no enzyme assigned: pyridoxal 5'-phosphate + [protein]-L-lysine = [protein]-(PLP-imine)-L-lysine + H2O + H+
   note: natural substrates, protein
   ids: MetaCyc RXN-22543
- no enzyme assigned: D-cycloserine + [protein]-(PLP-imine)-L-lysine = PLP-D-cycloserine aldimine + [protein]-L-lysine + H+
   note: natural substrates, protein
   ids: MetaCyc RXN-22544
- no enzyme assigned: PLP-D-cycloserine aldimine + H+ = PLP-D-cycloserine ketimine
   note: natural substrates
   ids: MetaCyc RXN-22545
- no enzyme assigned: PLP-D-cycloserine aldimine = PLP-D-cycloserine isoxazolidinone
   note: natural substrates
   ids: MetaCyc RXN-22547
- no enzyme assigned: PLP-D-cycloserine ketimine = PLP-D-cycloserine isoxazole + H+
   note: natural substrates
   ids: MetaCyc RXN-22546
- no enzyme assigned: PLP-D-cycloserine isoxazolidinone + H2O = [(2R)-3-(aminooxy)-propan-2-yl]-amino-PLP
   note: natural substrates
   ids: MetaCyc RXN-22548
- no enzyme assigned: [(2R)-3-(aminooxy)-propan-2-yl]-amino-PLP + H+ = [(2R)-2-aminopropan-3-yl]-amino-PLP
   note: natural substrates
   ids: MetaCyc RXN-22549
Gene names in square brackets are Swiss-Prot proteins with that EC number.